Ortholog: [methyl-Co(III) methanol/glycine betaine-specific corrinoid protein]:coenzyme M methyltransferase
KEGG ortholog K14080
Symbol: mtaA
EC: 2.1.1.246, 2.1.1.377

Reactions catalysed:
  Methanol + Coenzyme M <=> 2-(Methylthio)ethanesulfonate + H2O (R09098)
  Coenzyme M + Methyl-Co(III) corrinoid protein <=> 2-(Methylthio)ethanesulfonate + Co(I) corrinoid protein (R10000)

Pathways:
  Methane metabolism (map00680)
  Metabolic pathways (map01100)
  Microbial metabolism in diverse environments (map01120)
  Carbon metabolism (map01200)

Modules:
  Methanogenesis, methanol => methane (M00356)

Functional classification:
  Enzymes > 2. Transferases > 2.1  Transferring one-carbon groups > 2.1.1  Methyltransferases > 2.1.1.246  [methyl-Co(III) methanol-specific corrinoid protein]---coenzyme M methyltransferase
  Enzymes > 2. Transferases > 2.1  Transferring one-carbon groups > 2.1.1  Methyltransferases > 2.1.1.377  [methyl-Co(III) glycine betaine-specific corrinoid protein]---coenzyme M methyltransferase

Cross-references:
  COG: COG0407

References:
  Sauer K and Thauer RK. Methanol:coenzyme M methyltransferase from Methanosarcina barkeri -- substitution of the corrinoid harbouring subunit MtaC by free cob(I)alamin. Eur J Biochem 261:674-81 (1999) doi:10.1046/j.1432-1327.1999.00355.x
  Creighbaum AJ et al. Examination of the Glycine Betaine-Dependent Methylotrophic Methanogenesis Pathway: Insights Into Anaerobic Quaternary Amine Methylotrophy. Front Microbiol 10:2572 (2019) doi:10.3389/fmicb.2019.02572
